Reaction: Hexanoyl-CoA + Acetyldithio-CoA <-> Coenzyme A + 3-Oxooctanoyldithio-CoA (SABIO-RK)
MetaNetX Reaction: MNXR131350

Bos taurus: acetyl-CoA C-acyltransferase (EC 2.3.1.16), ACAA2 (Q3T0R7). Source: An acyl-coenzyme A chain length dependent assay for 3-oxoacyl-coenzyme A thiolases employing acetyldithio-coenzyme A (PMID 2048733).
  - Hexanoyl-CoA + Acetyldithio-CoA => 3-Oxooctanoyldithio-CoA + Coenzyme A; tissue liver; Vmax 3.5e-07 mol s^-1 g^-1, concentration(Hexanoyl-CoA) 2.3e-05 to 0.000286 M, concentration(Acetyldithio-CoA) 0.0002 M
Sus scrofa: acetyl-CoA C-acyltransferase (EC 2.3.1.16), LCTHIO (Q9TUF6). Source: An acyl-coenzyme A chain length dependent assay for 3-oxoacyl-coenzyme A thiolases employing acetyldithio-coenzyme A (PMID 2048733).
  - Acetyldithio-CoA + Hexanoyl-CoA => 3-Oxooctanoyldithio-CoA + Coenzyme A; tissue heart; rate law Michaelis-Menten; pH 8.5, 25 °C; concentration(Hexanoyl-CoA) 2.3e-05 to 0.000286 M, concentration(Acetyldithio-CoA) 0.0002 M, Km(Hexanoyl-CoA) 5.8e-05 ± 3e-06 M, Vmax 6e-05 ± 1.667e-06 mol s^-1 g^-1
  - Acetyldithio-CoA + Hexanoyl-CoA => Coenzyme A + 3-Oxooctanoyldithio-CoA; tissue heart; rate law Michaelis-Menten; pH 8.5, 25 °C; concentration(Acetyldithio-CoA) 0.0002 M, Km(Hexanoyl-CoA) 0.0001002 ± 1.9e-05 M, Vmax 1.017e-06 ± 8.333e-08 mol s^-1 g^-1, concentration(Hexanoyl-CoA) 2.3e-05 to 0.000286 M